iECB_1328: Pyruvate Metabolism
Organism: Escherichia coli B str. REL606
11 reactions and 28 genes.

reaction | equation | compartment | EC | gene rule | PMID
Acetate kinase | Acetate + ATP <-> Acetyl phosphate + ADP | cytosol | 2.7.2.15, 2.7.2.1 | tdcD [ECB_02982] or ackA [ECB_02221] or purT [ECB_01820] | -
Phosphotransacetylase | Acetyl-CoA + Phosphate <-> Acetyl phosphate + CoA | cytosol | 2.3.1.8 | pta [ECB_02222] or eutI [ECB_02349] | -
Acetyl-CoA synthetase | Acetate + ATP + CoA -> Acetyl-CoA + AMP + Diphosphate | cytosol | 6.2.1.1 | acs [ECB_03941] | -
Acetaldehyde dehydrogenase (acetylating) | Acetaldehyde + CoA + NAD+ <-> Acetyl-CoA + H+ + NADH | cytosol | 1.2.1.10 | mhpF [ECB_00305] or adhE [ECB_01215] | -
Pyruvate synthase | CoA + 2 Flavodoxin semi oxidized + Pyruvate <-> Acetyl-CoA + CO2 + 2 Flavodoxin reduced + H+ | cytosol | - | (fldA [ECB_00641] and ydbK [ECB_01349]) or (fldB [ECB_02727] and ydbK [ECB_01349]) | -
Alcohol dehydrogenase (ethanol) | Ethanol + NAD+ <-> Acetaldehyde + H+ + NADH | cytosol | 1.1.1.71, 1.1.1.1 | adhP [ECB_01436] or adhE [ECB_01215] or frmA [ECB_00310] | -
D-lactate dehydrogenase | D-Lactate + NAD+ <-> H+ + NADH + Pyruvate | cytosol | 1.1.1.28 | dld [ECB_02063] or ldhA [ECB_01352] | -
Pyruvate formate lyase | CoA + Pyruvate -> Acetyl-CoA + Formate | cytosol | 2.3.1.54 | (pflA [ECB_00906] and tdcE [ECB_02981]) or (pflD [ECB_03836] and pflC [ECB_03837]) or ((pflA [ECB_00906] and tdcE [ECB_02981]) and yfiD [ECB_02473]) | -
Formate-hydrogen lyase | Formate + H+ -> CO2 + Hydrogen | cytosol | - | fdhF [ECB_03951] and hycG [ECB_02569] and hycF [ECB_02570] and hyfG [ECB_02379] and hycD [ECB_02572] and hycC [ECB_02573] and hycB [ECB_02574] | - Closed in the default model.
Pyruvate flavodoxin oxidoreductase | CoA + Flavodoxin (oxidized) - obsolete + H+ + Pyruvate -> Acetyl-CoA + CO2 + Flavodoxin (reduced) - obsolete | cytosol | 1.2.7.-, 1.2.7.1 | (fldA [ECB_00641] and ydbK [ECB_01349]) or (fldB [ECB_02727] and ydbK [ECB_01349]) | -
Oxaloacetate decarboxylase | H+ + Oxaloacetate -> CO2 + Pyruvate | cytosol | 4.1.1.3, 1.1.1.38, 1.1.1.40 | eda [ECB_01821] | -